RANBP1
Type: protein
Organism: Homo sapiens
Identifier: P43487
Protein name: Ran-specific GTPase-activating protein

Curated causal relations that act on it:
- PLK1 (Serine/threonine-protein kinase PLK1) up-regulates the activity of RANBP1 by phosphorylation.
  Evidence (PMID 21813642; Homo sapiens): Here, we demonstrated in vitro and in vivo phosphorylation of RanBP1 by Plk1 as well as the importance of phosphorylation of RanBP1 in the interaction between Plk1 and Ran during early mitosis.